CIAO1
Organism: Homo sapiens
Identifier: O76071
Protein name: Probable cytosolic iron-sulfur protein assembly protein CIAO1

Regulation collected from pathway and interaction resources:
1. Signalling regulators without a cited paper, each activates CIAO1: CDKL5, MAPKAPK5, PRKACA [Wang]
2. WT1 (Wilms tumor protein) represses transcription of CIAO1 [RegNetwork, TRED, TRRUST, DoRothEA confidence A; PMID 9556563]
3. Binding partners, no direction known: CCDC7 [HPRD, SPIKE; PMID 16189514]; CIAO2A [HINT, HPRD, HuRI, IntAct, SPIKE; PMID 32222833, 33961781, 16189514, 25416956, 32296183, 17145710]; CIAO2B [HINT, HPRD, HuRI, IntAct, SPIKE; PMID 23585563, 28178521, 16189514, 21516116, 25416956, 32296183, 17145710]; GOLM1 [HPRD, SPIKE; PMID 16169070]; MMS19 [HINT, IntAct, SPIKE; PMID 17353931, 23585563, 28178521, 33961781, 21516116, 17145710]; TOP3B [HINT, HuRI, IntAct; PMID 33961781, 32296183]; WT1 [HPRD, Lit-BM-17; PMID 9556563]

Intercellular roles and location: intracellular